Naphthalenes
Rattus norvegicus, Comparative Toxicogenomics Database, MeSH D009281

Naphthalenes results in increased expression of protein:
- Actn3, Arc, Areg, Atf3, Bcl2a1, Btg2, Cbr1, Ccl2, Ccl20, Ccn1, Cdkn1a, Cebpb, Cpa3, Csrp3, Cxcl1, Cxcl2, Cyp1b1, Dio2, Dlx5, Dusp1, Dusp5, Egr4, Ereg, Fgl2, Fosl1, Gch1, Hbb-b1, Hbegf, Homer1, Hs3st1, Il6, Junb, Mafb, Mat2a, Myc, Nptx1, Nr4a1, Nr4a2, Nr4a3, Ntrk2, Pim3, Plaur, Plk2, Plscr1, Ptges, Ptgs2, Rgs2, Rhob, Serpine1, Siah2, Slc16a3, Slc5a3, Smad7, Tnni2, Tpm1, Xcl1, Zfp36 (PMID 17337753)

Naphthalenes results in decreased expression of protein:
- Arpc1b, Ascl2, B3galt4, Bcat2, Camkk1, Cdc25b, Comt, Csad, Cspg4, Cth, Ctsd, Dhcr7, Dkk3, Dnase2, Fbxl20, Gfer, Gls, Gpx4, Ifngr1, Mif, Mogs, Nr1d1, Prom2, Slc35e4, Slc6a8, Sts, Txnip, Tyro3 (PMID 17337753)

Naphthalenes results in decreased activity of protein:
- Alad, Urod (PMID 29663608)

Naphthalenes results in increased activity of protein:
- Cyp1a1 (PMID 29663608)

Interactions in context:
- Naphthalenes analog binds to and results in increased activity of AHR protein (PMID 12850102)
- [AKR1C14 protein co-treated with NADP co-treated with quinone] results in increased reduction of and affects the activity of Naphthalenes (PMID 21910479)

Effects on cell and tissue processes:
- Naphthalenes results in increased lipid catabolic process, in Liver (PMID 29663608)
